Causal activity model. Organism: Saccharomyces cerevisiae S288C.

1. glutamate 5-kinase activity, enabled by PRO1 [GO_REF:0000123]
   L-glutamate(1-) + ATP(4-) => ADP(3-) + L-gamma-glutamyl phosphate(2-) [GO_REF:0000123]
   occurs in: cytosol [GO_REF:0000123]
   part of: L-proline biosynthetic process [GO_REF:0000123]
   provides input for step 2 (PRO2 glutamate-5-semialdehyde dehydrogenase (NADP+) activity) [GO_REF:0000123]

2. glutamate-5-semialdehyde dehydrogenase (NADP+) activity, enabled by PRO2 [GO_REF:0000123]
   hydron + NADPH(4-) + L-gamma-glutamyl phosphate(2-) => hydrogenphosphate + L-glutamic 5-semialdehyde zwitterion + NADP(3-) [GO_REF:0000123]
   occurs in: cytosol [GO_REF:0000123]
   part of: L-proline biosynthetic process [GO_REF:0000123]
   is causally upstream of step 4 (PRO3 pyrroline-5-carboxylate reductase activity) [GO_REF:0000123]

3. 
   L-glutamic 5-semialdehyde zwitterion => water + hydron + (S)-1-pyrroline-5-carboxylate [GO_REF:0000123]
   occurs in: cytosol [GO_REF:0000123]
   part of: L-proline biosynthetic process [GO_REF:0000123]

4. pyrroline-5-carboxylate reductase activity, enabled by PRO3 [GO_REF:0000123]
   NAD(P)H + hydron + (S)-1-pyrroline-5-carboxylate => NAD(P)(+) + L-proline zwitterion [GO_REF:0000123]
   occurs in: cytosol [GO_REF:0000123]
   part of: L-proline biosynthetic process [GO_REF:0000123]

Gene products: PRO1, PRO2, PRO3

Model: L-proline biosynthesis I